Model for the Pah1-mediated regulation of Cho1 expression and lipid synthesis during growth
Yeast PAH1-encoded phosphatidate phosphatase controls the expression of CHO1-encoded phosphatidylserine synthase for membrane phospholipid synthesis. Gil-Soo Han, et al. J Biol Chem. 2017 Aug 11;292(32):13230-13242. PMC5555185, F11

Model for the Pah1-mediated regulation of Cho1 expression and lipid synthesis during growth. The diagram shows the Henry regulatory circuit, which includes the repressor Opi1, the Ino2–Ino4 activator complex, and the UASINO element in CHO1 (), and the bifurcation of PA for the synthesis of TAG and phospholipids via the CDP–DAG pathway. Under growth conditions (e.g. exponential phase; left) whereby Pah1 expression (green highlight) and PAP activity are low (), the level of PA is elevated, and the Opi1 repressor is tethered to the nuclear/ER membrane via its interactions with PA and Scs2. The inhibition of Opi1 for its nuclear entry allows for the transcriptional activation (boldface arrow) of CHO1 by the Ino2–Ino4 complex and the inductions of Cho1 (pink highlight) and PSS activity for increased phospholipid synthesis (large letters) via the CDP–DAG pathway (this work). The reduced rate of TAG synthesis in the exponential phase of growth () is indicated with small gray letters. Under growth conditions (e.g. stationary phase; right) whereby Pah1 expression (pink highlight) and PAP activity are high (), the synthesis of TAG is elevated (large letters) and the PA level is reduced (small gray letters). The reduction of the PA level allows for the dissociation of Opi1 from the nuclear/ER membrane and its entry into the nucleus, where it represses the transcriptional activation of CHO1 (thin gray arrow and letters) by inhibiting the function of the Ino2–Ino4 activator complex through its binding to Ino2. The repression of Cho1 (green highlight) and PSS activity results in the reduction of phospholipid synthesis (small gray letters).
